Organism: Brucella abortus (strain S19)

Sub-pathway: malonyl-CoA from acetyl-CoA
Step 1 of 1: Acetyl-coenzyme A carboxylase carboxyl transferase subunit alpha, gene accA (BAbS19_I19040), UniProt B2S8T2, EC 2.1.3.15
  N(6)-carboxybiotinyl-L-lysyl-[protein] + acetyl-CoA = N(6)-biotinyl-L-lysyl-[protein] + malonyl-CoA [RHEA:54728]
  Location: Cytoplasm
  Function: Component of the acetyl coenzyme A carboxylase (ACC) complex. First, biotin carboxylase catalyzes the carboxylation of biotin on its carrier protein (BCCP) and then the CO(2) group is transferred by the carboxyltransferase to acetyl-CoA to form malonyl-CoA.
  Evidence for the pathway: by sequence model
Step 1 of 1: Acetyl-coenzyme A carboxylase carboxyl transferase subunit beta, gene accD (BAbS19_I19720), UniProt B2S9A2, EC 2.1.3.15
  N(6)-carboxybiotinyl-L-lysyl-[protein] + acetyl-CoA = N(6)-biotinyl-L-lysyl-[protein] + malonyl-CoA [RHEA:54728]
  Location: Cytoplasm
  Evidence for the pathway: by sequence model

Pathway: malonyl-CoA biosynthesis (lipid metabolism) in Brucella abortus (strain S19).
